# References for The Membrane Protein Insertase (YidC/Alb3/Oxa1) Family (TC 2.A.9)

Bloois, E.V., G. Koningstein, H. Bauerschmitt, J.M. Herrmann, and J. Luirink. (2007). Saccharomyces cerevisiae Cox18 complements the essential Sec-independent function of Escherichia coli YidC. FEBS J.274: 5704-5713.
Bonnefoy, N., M. Kermorgant, O. Groudinsky, and G. Dujardin. (2000). The respiratory gene OXA1 has two fission yeast orthrologues which together encode a function essential for cellular viability. Mol. Microbiol. 35: 1135-1145.
Bourens, M. and A. Barrientos. (2017). Human mitochondrial cytochrome c oxidase assembly factor COX18 acts transiently as a membrane insertase within the subunit 2 maturation module. J. Biol. Chem. 292: 7774-7783.
Camp, A.H. and R. Losick. (2008). A novel pathway of intercellular signalling in Bacillus subtilis involves a protein with similarity to a component of type III secretion channels. Mol. Microbiol. 69: 402-417.
Chen, M., J.C. Samuelson, F. Jiang, M. Muller, A. Kuhn, and R.E. Dalbey. (2002). Direct interaction of YidC with the Sec-independent Pf3 coat protein during its membrane protein insertion. J. Biol. Chem. 277: 7670-7675.
Chen, M., K. Xie, N. Nouwen, A.J.M. Driessen, and R.E. Dalbey. (2003). Conditional lethal mutations separate the M13 procoat and Pf3 coat functions of YidC. Different YidC structural requirements for membrane protein insertion. J. Biol. Chem. 278: 23295-23300.
Chen, Y., R. Soman, S.K. Shanmugam, A. Kuhn, and R.E. Dalbey. (2014). The role of the strictly conserved positively charged residue differs among the Gram-positive, Gram-negative, and chloroplast YidC homologs. J. Biol. Chem. 289: 35656-35667.
Chen, Y., S. Capponi, L. Zhu, P. Gellenbeck, J.A. Freites, S.H. White, and R.E. Dalbey. (2017). YidC Insertase of Escherichia coli: Water Accessibility and Membrane Shaping. Structure 25: 1403-1414.e3.
Dalbey RE., Kuhn A., Zhu L. and Kiefer D. (2014). The membrane insertase YidC. Biochim Biophys Acta. 1843(8):1489-96.
Dünschede, B., T. Bals, S. Funke, and D. Schünemann. (2011). Interaction studies between the chloroplast signal recognition particle subunit cpSRP43 and the full-length translocase Alb3 reveal a membrane-embedded binding region in Alb3 protein. J. Biol. Chem. 286: 35187-35195.
Ernst, S., A.K. Schönbauer, G. Bär, M. Börsch, and A. Kuhn. (2011). YidC-Driven Membrane Insertion of Single Fluorescent Pf3 Coat Proteins. J. Mol. Biol. 412: 165-175.
Gaisne, M. and N. Bonnefoy. (2006). The COX18 gene, involved in mitochondrial biogenesis, is functionally conserved and tightly regulated in humans and fission yeast. FEMS Yeast Res 6: 869-882.
Gerdes, L., T. Bals, E. Klostermann, M. Karl, K. Philippar, M. Hunken, J. Soll, and D. Schunemann. (2006). A second thylakoid membrane-localized Alb3/OxaI/YidC homologue is involved in proper chloroplast biogenesis in Arabidopsis thaliana. J. Biol. Chem. 281: 16632-16642.
He, H., A. Kuhn, and R.E. Dalbey. (2020). Tracking the Stepwise Movement of a Membrane-inserting Protein In Vivo. J. Mol. Biol. 432: 484-496.
He, S. and T.D. Fox. (1997). Membrane translocation of mitochondrially coded Cox2p: distinct requirements for export of N and C termini and dependence on the conserved protein Oxa1p. Mol. Biol. Cell 8: 1449-1460.
Hegde, R.S. and R.J. Keenan. (2024). A unifying model for membrane protein biogenesis. Nat Struct Mol Biol 31: 1009-1017.
Hell, K., J.M. Herrmann, E. Pratje, W. Neupert, and R.A. Stuart. (1997). Oxa1p mediates the export of N- and C-termini of pCoxII from the mitochondrial matrix to the intermembrane space. FEBS Lett. 418: 367-370.
Hell, K., J.M. Herrmann, E. Pratje, W. Neupert, and R.A. Stuart. (1998). Oxa1p, an essential component of the N-tail protein export machinery in mitochondria. Proc. Natl. Acad. Sci. USA 95: 2250-2255.
Hennon SW., Soman R., Zhu L. and Dalbey RE. (2015). YidC/Alb3/Oxa1 Family of Insertases. J Biol Chem. 290(24):14866-74.
Hennon, S.W. and R.E. Dalbey. (2014). Cross-linking-based flexibility and proximity relationships between the TM segments of the Escherichia coli YidC. Biochemistry 53: 3278-3286.
Jia, L. M. Dienhart, M. Schramp, M. McCauley, K. Hell, and R.A. Stuart. (2003). Yeast Oxa1 interacts with mitochondrial ribosomes: the importance of the C-terminal region of Oxa1. EMBO J. 22: 6438-6447.
Kizmaz, B. and J.M. Herrmann. (2023). Membrane insertases at a glance. J Cell Sci 136:.
Knyazev, D.G., L. Winter, A. Vogt, S. Posch, Y. Öztürk, C. Siligan, N. Goessweiner-Mohr, N. Hagleitner-Ertugrul, H.G. Koch, and P. Pohl. (2023). YidC from Forms an Ion-Conducting Pore upon Activation by Ribosomes. Biomolecules 13:.
Kohler, R., D. Boehringer, B. Greber, R. Bingel-Erlenmeyer, I. Collinson, C. Schaffitzel, and N. Ban. (2009). YidC and Oxa1 form dimeric insertion pores on the translating ribosome. Mol. Cell 34: 344-353.
Kol, S., B.R. Turrell, J. de Keyzer, M. van der Laan, N. Nouwen, and A.J. Driessen. (2006). YidC-mediated membrane insertion of assembly mutants of subunit c of the F1F0 ATPase. J. Biol. Chem. 281: 29762-29768.
Krüger, V., M. Deckers, M. Hildenbeutel, M. van der Laan, M. Hellmers, C. Dreker, M. Preuss, J.M. Herrmann, P. Rehling, R. Wagner, and M. Meinecke. (2012). The mitochondrial oxidase assembly protein1 (oxa1) insertase forms a membrane pore in lipid bilayers. J. Biol. Chem. 287: 33314-33326.
Kuhn, A. and D. Kiefer. (2016). Membrane protein insertase YidC in bacteria and archaea. Mol. Microbiol. [Epub: Ahead of Print]
Kumazaki, K., S. Chiba, M. Takemoto, A. Furukawa, K. Nishiyama, Y. Sugano, T. Mori, N. Dohmae, K. Hirata, Y. Nakada-Nakura, A.D. Maturana, Y. Tanaka, H. Mori, Y. Sugita, F. Arisaka, K. Ito, R. Ishitani, T. Tsukazaki, and O. Nureki. (2014). Structural basis of Sec-independent membrane protein insertion by YidC. Nature 509: 516-520.
Kumazaki, K., T. Kishimoto, A. Furukawa, H. Mori, Y. Tanaka, N. Dohmae, R. Ishitani, T. Tsukazaki, and O. Nureki. (2014). Crystal structure of Escherichia coli YidC, a membrane protein chaperone and insertase. Sci Rep 4: 7299.
Laskowski, P.R., K. Pluhackova, M. Haase, B.M. Lang, G. Nagler, A. Kuhn, and D.J. Müller. (2021). Monitoring the binding and insertion of a single transmembrane protein by an insertase. Nat Commun 12: 7082.
Lewis, A.J.O. and R.S. Hegde. (2021). A unified evolutionary origin for the ubiquitous protein transporters SecY and YidC. BMC Biol 19: 266.
Li, Z., D. Boyd, M. Reindl, and M.B. Goldberg. (2014). Identification of YidC residues that define interactions with the Sec Apparatus. J. Bacteriol. 196: 367-377.
Lotz, M., W. Haase, W. Kühlbrandt, and I. Collinson. (2008). Projection structure of yidC: a conserved mediator of membrane protein assembly. J. Mol. Biol. 375: 901-907.
Luirink, J., T. Samuelsson, and J.-W. de Gier. (2001). YidC/Oxa1p/Alb3: evolutionarily conserved mediators of membrane protein assembly. FEBS Lett. 501: 1-5.
McAvoy, C., A. Siegel, S. Piszkiewicz, E. Miaou, M. Yu, T. Nguyen, A. Moradian, M.J. Sweredoski, S. Hess, and S.O. Shan. (2018). Two Distinct Sites of client protein interaction with the chaperone cpSRP43. J. Biol. Chem. [Epub: Ahead of Print]
Mishra, S. and L.J. Brady. (2021). The Cytoplasmic Domains of Membrane Protein Insertases YidC1 and YidC2 Confer Unique Structural and Functional Attributes to Each Paralog. Front Microbiol 12: 760873.
Moore, M., M.S. Harrison, E.C. Peterson, and R. Henry. (2000). Chloroplast Oxa1 homolog albino3 is required for post-translational integration of the light harvesting chlorophyll-binding protein into thylakoid membranes. J. Biol. Chem. 275: 1529-1532.
Murakami, T., K. Haga, M. Takeuchi, and T. Sato. (2002). Analysis of the Bacillus subtilis spoIIIJgene and its paralogue gene, yqjG. J. Bacteriol. 184: 1998-2004.
Nargang, F.E., M. Preuss, W. Neupert, and J.M. Herrmann. (2002). The Oxa1 protein forms a homooligomeric complex and is an essential part of the mitochondrial export translocase in Neurospora crassa. J. Biol. Chem. 277: 12846-12853.
Nouwen, N. and A.J.M. Driessen. (2002). SecDFyajC forms a heterotetrameric complex with YidC. Mol. Microbiol. 44: 1397-1405.
Oliver, D.C. and M. Paetzel. (2008). Crystal structure of the major periplasmic domain of the bacterial membrane protein assembly facilitator YidC. J. Biol. Chem. 283(8): 5208-5216.
Ott, M. and J.M. Herrmann. (2010). Co-translational membrane insertion of mitochondrially encoded proteins. Biochim. Biophys. Acta. 1803: 767-775.
Petriman, N.A., B. Jauß, A. Hufnagel, L. Franz, I. Sachelaru, F. Drepper, B. Warscheid, and H.G. Koch. (2018). The interaction network of the YidC insertase with the SecYEG translocon, SRP and the SRP receptor FtsY. Sci Rep 8: 578.
Petrů, M., J. Wideman, K. Moore, F. Alcock, T. Palmer, and P. Doležal. (2018). Evolution of mitochondrial TAT translocases illustrates the loss of bacterial protein transport machines in mitochondria. BMC Biol 16: 141.
Polasa, A., J. Hettige, K. Immadisetty, and M. Moradi. (2022). An investigation of the YidC-mediated membrane insertion of Pf3 coat protein using molecular dynamics simulations. Front Mol Biosci 9: 954262.
Polasa, A., S.A. Badiee, and M. Moradi. (2024). Deciphering the Interdomain Coupling in a Gram-Negative Bacterial Membrane Insertase. J Phys Chem B 128: 9734-9744.
Preuss, M., M. Ott, S. Funes, J. Luirink, and J.M. Herrmann. (2005). Evolution of mitochondrial Oxa proteins from bacterial YidC. Inherited and acquired functions of a conserved protein insertion machinery. J. Biol. Chem. 280: 13004-13011.
Price, C.E. and A.J. Driessen. (2008). YidC is involved in the biogenesis of anaerobic respiratory complexes in the inner membrane of Escherichia coli. J. Biol. Chem. 283: 26921-26927.
Price, C.E. and A.J. Driessen. (2010). Conserved negative charges in the transmembrane segments of subunit K of the NADH:ubiquinone oxidoreductase determine its dependence on YidC for membrane insertion. J. Biol. Chem. 285: 3575-3581.
Ravaud, S., G. Stjepanovic, K. Wild, and I. Sinning. (2008). The crystal structure of the periplasmic domain of the Escherichia coli membrane protein insertase YidC contains a substrate binding cleft. J. Biol. Chem. 283: 9350-9358.
Rojo, E.E., B. Guiard, W. Neupert, and R.A. Stuart. (1999). N-terminal tail export from the mitochondrial matrix. J. Biol. Chem. 274: 19617-19622.
Sachelaru I., Petriman NA., Kudva R., Kuhn P., Welte T., Knapp B., Drepper F., Warscheid B. and Koch HG. (2013). YidC occupies the lateral gate of the SecYEG translocon and is sequentially displaced by a nascent membrane protein. J Biol Chem. 288(23):16295-307.
Saller, M.J., F. Fusetti, and A.J. Driessen. (2009). Bacillus subtilis SpoIIIJ and YqjG function in membrane protein biogenesis. J. Bacteriol. 191: 6749-6757.
Samuelson, J.C., M. Chen, F. Jiang, I. Möller, M. Wiedmann, A. Kuhn, G.J. Phillips, and R.E. Dalbey. (2000). YidC mediates membrane protein insertion in bacteria. Nature 406: 637-641.
Scotti, P.A., M.L. Urbanus, J. Brunner, J.-W. de Gier, G. von Heijne, C. van der Does, A.J.M. Driessen, B. Oudega, and J. Luirink. (2000). YidC, the Escherichia coli homologue of mitochondrial Oxa1p, is a component of the Sec translocase. EMBO J. 19: 542-549.
Serdiuk, T., D. Balasubramaniam, J. Sugihara, S.A. Mari, H.R. Kaback, and D.J. Müller. (2016). YidC assists the stepwise and stochastic folding of membrane proteins. Nat Chem Biol 12: 911-917.
Serek, J., G. Bauer-Manz, G. Struhalla, L. van den Berg, D. Kiefer, R. Dalbey, and A. Kuhn. (2004). Escherichia coli YidC is a membrane insertase for Sec-independent proteins. EMBO J. 23: 294-301.
Shanmugam, S.K. and R.E. Dalbey. (2019). The Conserved Role of YidC in Membrane Protein Biogenesis. Microbiol Spectr 7:.
Steudle, A., D. Spann, E. Pross, S.K. Shanmugam, R.E. Dalbey, and A. Kuhn. (2021). Molecular communication of the membrane insertase YidC with translocase SecYEG affects client proteins. Sci Rep 11: 3940.
Stiburek, L., D. Fornuskova, L. Wenchich, M. Pejznochova, H. Hansikova, and J. Zeman. (2007). Knockdown of human Oxa1l impairs the biogenesis of F1Fo-ATP synthase and NADH:ubiquinone oxidoreductase. J. Mol. Biol. 374: 506-516.
Stiegler, N., R.E. Dalbey, and A. Kuhn. (2011). M13 procoat protein insertion into YidC and SecYEG proteoliposomes and liposomes. J. Mol. Biol. 406: 362-370.
Szyrach, G., M. Ott, N. Bonnefoy, W. Neupert, and J.M. Herrmann. (2003). Ribosome binding to the Oxa1 complex facilitates co-translational protein insertion in mitochondria. EMBO J. 22: 6448-6457.
Tanaka, Y., A. Izumioka, A. Abdul Hamid, A. Fujii, T. Haruyama, A. Furukawa, and T. Tsukazaki. (2018). 2.8-Å crystal structure of Escherichia coli YidC revealing all core regions, including flexible C2 loop. Biochem. Biophys. Res. Commun. 505: 141-145.
Tjalsma, H., S. Bron, and J.M. van Dijl. (2003). Complementary impact of paralogous Oxa1-like proteins of Bacillus subtilis on post-translocational stages in protein secretion. J. Biol. Chem. 278: 15622-15632.
Tokatlidis, K. and G. Schatz. (1999). Biogenesis of mitochondrial inner membrane proteins. J. Biol. Chem. 274: 35285-35288.
van Bloois, E., G.J. Haan, J.W. de Gier, B. Oudega, and J. Luirink. (2006). Distinct requirements for translocation of the N-tail and C-tail of the Escherichia coli inner membrane protein CyoA. J. Biol. Chem. 281: 10002-10009.
van Bloois, E., S. Nagamori, G. Koningstein, R.S. Ullers, M. Preuss, B. Oudega, N. Harms, H.R. Kaback, J.M. Herrmann, and Luirink, J. (2005). The Sec-independent function of Escherichia coli YidC is evolutionary-conserved and essential. J. Biol. Chem. 280: 12996-13003.
van der Laan, M., M.L. Urbanus, C.M. ten Hagen-Jongman, N. Nouwen, B. Oudega, N. Harms, A.J.M. Driessen, and J. Luirink. (2003). A conserved function of YidC in the biogenesis of respiratory chain complexes. Proc. Natl. Acad. Sci. USA 100: 5801-5806.
van der Laan, M., N.P. Nouwen, and A.J. Driessen. (2005). YidC — an evolutionary conserved device for the assembly of energy-transducing membrane protein complexes. Curr. Opin. Microbiol. 8: 182-187.
van der Laan, M., P. Bechtluft, S. Kol, N. Nouwen, and A.J. Driessen. (2004). F1F0 ATP synthase subunit c is a substrate of the novel YidC pathway for membrane protein biogenesis. J. Cell Biol. 165: 213-222.
Wagner, S., O. Pop, G.J. Haan, L. Baars, G. Koningstein, M.M. Klepsch, P. Genevaux, J. Luirink, and J.W. de Gier. (2008). Biogenesis of MalF and the MalFGK2 Maltose Transport Complex in Escherichia coli Requires YidC. J. Biol. Chem. 283: 17881-17890.
Wang, P. and R.E. Dalbey. (2011). Inserting membrane proteins: The YidC/Oxa1/Alb3 machinery in bacteria, mitochondria, and chloroplasts. Biochim. Biophys. Acta. 1808: 866-875.
Wickles, S., A. Singharoy, J. Andreani, S. Seemayer, L. Bischoff, O. Berninghausen, J. Soeding, K. Schulten, E.O. van der Sluis, and R. Beckmann. (2014). A structural model of the active ribosome-bound membrane protein insertase YidC. Elife 3: e03035.
Yen, M.-R., K.T. Harley, Y.-H. Tseng, and M.H. Saier, Jr. (2001). Phylogenetic and structural analyses of the Oxa1 family of putative protein translocation constituents. FEMS Microbiol. Lett. 204: 223-231.
Yi, L. and R.E. Dalbey. (2005). Oxa1/Alb3/YidC system for insertion of membrane proteins in mitochondria, chloroplasts and bacteria. Mol. Membr. Biol. 22: 101-111.
Yi, L., N. Celebi, M. Chen, and R.E. Dalbey. (2004). Sec/SRP requirements and energetics of membrane insertion of subunits a, b, and c of the Escherichia coli F1F0 ATP synthase. J. Biol. Chem. 279: 39260-39267.
Yu, Z., G. Koningstein, A. Pop, and J. Luirink. (2008). The conserved third transmembrane segment of YidC contacts nascent Escherichia coli inner membrane proteins. J. Biol. Chem. 283: 34635-34642.
Yuan, J., G.J. Phillips,and R.E. Dalbey. (2007). Isolation of Cold-Sensitive yidC Mutants Provides Insights into the Substrate Profile of the YidC Insertase and the Importance of Transmembrane 3 in YidC Function. J. Bacteriol. 189: 8961-8972.
Zhu, L., A. Wasey, S.H. White, and R.E. Dalbey. (2013). Charge composition features of model single-span membrane proteins that determine selection of YidC and SecYEG translocase pathways in Escherichia coli. J. Biol. Chem. 288: 7704-7716.
Zhu, L., H.R. Kaback, and R.E. Dalbey. (2013). YidC protein, a molecular chaperone for LacY protein folding via the SecYEG protein machinery. J. Biol. Chem. 288: 28180-28194.